Automatic matches of the figure's words to Homo sapiens gene names (unchecked): WNT1, WNT5A, WNT6, WNT7A, WNT8A, WNT8B, WNT10B, WNT2B, WNT16, WNT2, WNT3, WNT7B, WNT11, WNT9A, WNT9B, WNT4, WNT10A, WNT5B, WNT3A, CTNNB1, MMP7

Caption: Schematic image showing tumor development, migration, invasion, proliferation, and progression of the cell cycle in hepatocellular carcinoma through c‐myc, MMP‐7 and cyclin D1 proteins
Paper: P7TP3 inhibits tumor development, migration, invasion and adhesion of liver cancer through the Wnt/β‐catenin signaling pathway. Jing Zhao, et al. Cancer Sci. 2020 Mar;111(3):994-1007. PMC7060470, F8
Pathway figure: Schematic image showing tumor development, migration, invasion, proliferation, and progression of the cell cycle in hepatocellular carcinoma through c‐myc, MMP‐7 and cyclin D1 proteins
